Organism: Mus musculus
Assembly: Heterooctamer

Components:
1. Abcc9 (ATP-binding cassette sub-family C member 9, UniProt P70170-2), 4 copies
2. Kcnj11 (ATP-sensitive inward rectifier potassium channel 11, UniProt Q61743), 4 copies

Ligands: MgADP (CHEBI:87194); MgATP (CHEBI:30617); ATP (CHEBI:15422); ADP (CHEBI:16761)
Evidence: biological system reconstruction evidence based on orthology evidence used in manual assertion (ECO:0005544)
References: PMID 25236767, PMID 20086079, PMID 18079561, PMID 9382894

Complex: Inward rectifying potassium channel complex, Kir6.2-SUR2B
Complex Portal accession: CPX-198
Also called: ATP-sensitive potassium channel complex, Kir6.2-SUR2B; KCNJ11-SUR2B complex; K[ATP] channel complex

Weak inwards rectifying plasma membrane channel complex that facilitated the influx of potassium ions in an ATP- and MgADP-dependent manner and results in membrane hyperpolarisation and shortened action potentials. Activated by binding of MgADP or MgATP to the nucleotide binding domains (NBD) of the ABCC9/SUR2B subunit as well as extracellular K+ binding to the KCNJ11/Kir6.2 subunit. If MgATP binds it must first get hydrolised by the ATP hydrolysis activity of the NBD which also generates PtdIns(4,5)P2 from phosphatidylinositol. Channel activation possibly driven by conformational changes resulting from MgADP binding to SUR subunits and reducing ATP affinity to Kir6.2. Inhibited by intracellular ATP or ADP, Mg2+ and polyamines that bind to the Kir6.2 subunits. ATP/ADP probably changes the conformation of Kir6.2 while Mg2+ and polyamines physically block the flow of K+ through the channel pore. Also inhibited by exogenous sulfonylureas by binding to intracellular loops (possibly by displacing MgADP from NBDs). As ATP is a weak inhibitor Kir6.2 channels can open spontaneously and are classified as constitutively active ion channels. In the absence of ATP (but presence of MgATP), cardiac channels exhibit spontaneous bursts of rapid openings and closings (fast kinetics), which are separated by long closed intervals (slow kinetics). Conversely, ATP destabilizes channel open state and stabilizes its closed states by increasing the speed of gating. Found predominantly in cardiac and vascular smooth muscle and neurons. Gating of the atrial K+ channel is mechanosensitive, and mechanical pressure applied to a cardiac cell leads to an increase in their activity.

Properties: The four Kir6.2/Kcnj11 subunits form the K+ channel with the Abcc9/SUR2B subunits attached round the outside of the channel by interaction of their respective N- and C-terminal cytoplasmic loops. These form a beta sheet that acts as a gating regulator. There are three different SUR subunits, SUR1 (Abcc8), SUR2A and SUR2B (Abcc9 isoforms 1 and 2). SUR1 channels are approximately 4-fold more ATP-sensitive than SUR2 channels. SUR2B is an isoform of SUR2A that differs in the c-terminal 42 residues which are more closely related to the c-terminus of SUR1.

Gene Ontology: potassium ion import across plasma membrane (GO:1990573); ATP binding (GO:0005524); potassium channel activity (GO:0005267); ADP binding (GO:0043531); potassium ion binding (GO:0030955); polyamine binding (GO:0019808); ATP-sensitive potassium channel complex (GO:0008282)